Reaction: GTP + MocA-M1-M2 <-> Enzyme-ligand complex (SABIO-RK)

Also curated for: Escherichia coli EC 2.7.7.76 molybdenum cofactor cytidylyltransferase (PMID 21081498).